Organism: Kitasatospora aureofaciens (Streptomyces aureofaciens)

Member: Tetracycline 7-halogenase, gene ctcP, UniProt A0A1E7MYN1, EC 1.14.19.49
  tetracycline + FADH2 + chloride + O2 = 7-chlorotetracycline + FAD + 2 H2O + H(+) [RHEA:50712] PMID:23800859
  Evidence for the pathway: curator inference (PMID:7612997)

Pathway: Antibiotic biosynthesis in Kitasatospora aureofaciens (Streptomyces aureofaciens).
